iJN1463: Butanoate Metabolism
Organism: Pseudomonas putida KT2440
6 reactions and 9 genes.

1. Hydroxymethylglutaryl-CoA lyase (HMGL), EC 4.1.3.4
   Hydroxymethylglutaryl CoA => Acetoacetate + Acetyl-CoA  (cytosol)
   Genes: mvaB

2. 3-oxoacid CoA-transferase (Succinyl-CoA: acetoacetate) (OCOAT1), EC 2.8.3.5
   Acetoacetate + Succinyl-CoA => Acetoacetyl-CoA + Succinate  (cytosol)
   Genes: atoA and atoB

3. Acetyl-CoA C-acetyltransferase (ACACT1r), EC 2.3.1.9
   2 Acetyl-CoA <=> Acetoacetyl-CoA + CoA  (cytosol)
   Genes: fadA or yqeF or bktB

4. Acetoacetyl-CoA:acetate CoA-transferase (AACOAT), EC 6.2.1.16
   Acetoacetate + ATP + CoA => Acetoacetyl-CoA + AMP + Diphosphate  (cytosol)
   Genes: aacs

5. 3-HYDROXYBUTYRATE-DEHYDROGENASE-RXN (BDH), EC 1.1.1.30
   (R)-3-Hydroxybutanoate + NAD+ <=> Acetoacetate + H+ + NADH  (cytosol)
   Genes: hbdH

6. 3 hydroxyacyl CoA dehydratase  3 hydroxybutanoyl CoA (HBCE)
   (S)-3-Hydroxybutanoyl-CoA <=> (R)-3-Hydroxybutyryl-CoA  (cytosol)
   Genes: fadB